Organism: Prochlorococcus marinus (strain MIT 9301)

Sub-pathway: L-histidine from 5-phospho-alpha-D-ribose 1-diphosphate
Step 1 of 9: ATP phosphoribosyltransferase, gene hisG (P9301_05861), UniProt A3PBT4, EC 2.4.2.17
  1-(5-phospho-beta-D-ribosyl)-ATP + diphosphate = 5-phospho-alpha-D-ribose 1-diphosphate + ATP [RHEA:18473]
  Location: Cytoplasm
  Function: Catalyzes the condensation of ATP and 5-phosphoribose 1-diphosphate to form N'-(5'-phosphoribosyl)-ATP (PR-ATP). Has a crucial role in the pathway because the rate of histidine biosynthesis seems to be controlled primarily by regulation of HisG enzymatic activity.
  Evidence for the pathway: by sequence model
Step 4 of 9: 1-(5-phosphoribosyl)-5-[(5-phosphoribosylamino)methylideneamino] imidazole-4-carboxamide isomerase, gene hisA (P9301_08571), UniProt A3PCK5, EC 5.3.1.16
  1-(5-phospho-beta-D-ribosyl)-5-[(5-phospho-beta-D-ribosylamino)methylideneamino]imidazole-4-carboxamide = 5-[(5-phospho-1-deoxy-D-ribulos-1-ylimino)methylamino]-1-(5-phospho-beta-D-ribosyl)imidazole-4-carboxamide [RHEA:15469]
  Location: Cytoplasm
  Evidence for the pathway: by sequence model
Step 5 of 9: Imidazole glycerol phosphate synthase subunit HisF, gene hisF (P9301_04541), UniProt A3PBF2, EC 4.3.2.10
  5-[(5-phospho-1-deoxy-D-ribulos-1-ylimino)methylamino]-1-(5-phospho-beta-D-ribosyl)imidazole-4-carboxamide + L-glutamine = D-erythro-1-(imidazol-4-yl)glycerol 3-phosphate + 5-amino-1-(5-phospho-beta-D-ribosyl)imidazole-4-carboxamide + L-glutamate + H(+) [RHEA:24793]
  Location: Cytoplasm
  Evidence for the pathway: by sequence model
Step 6 of 9: Imidazoleglycerol-phosphate dehydratase, gene hisB (P9301_03051), UniProt A3PB03, EC 4.2.1.19
  D-erythro-1-(imidazol-4-yl)glycerol 3-phosphate = 3-(imidazol-4-yl)-2-oxopropyl phosphate + H2O [RHEA:11040]
  Location: Cytoplasm
  Evidence for the pathway: by sequence model

Pathway: L-histidine biosynthesis (amino-acid biosynthesis) in Prochlorococcus marinus (strain MIT 9301).
